CLIC4 complex
Organism: Rattus norvegicus
Source: CORUM 5.0

Subunits:
Actb
Ckb
Clic4
Dnm2
Tuba1a
Ywhae
Ywhaz